One subsystem of OptFlux repository model iAC560, a genome-scale metabolic model of Leishmania major strain Friedlin: 17 reactions and 13 genes.

1. sphingoid base-phosphate phosphatase (sphinganine 1-phosphatase), EC 4.1.2.27
   H2O + Sphinganine 1 phosphate => Phosphate + Sphinganine  (endoplasmic_Reticulum)
   Genes: LmjF32.2290

2. dihydrosphingosine N-acyltransferase, EC 2.3.1.24
   Acyl CoA + Sphinganine => CoA + Dihydroceramide + H  (endoplasmic_Reticulum)
   Genes: LmjF31.1780

3. N-Acylsphingosine amidohydrolase, EC 3.5.1.23
   Dihydroceramide + H2O => Fatty Acid + Sphinganine  (endoplasmic_Reticulum)

4. dihydroceramide desaturase
   Dihydroceramide + NADP+ => Ceramide + H + Nicotinamide adenine dinucleotide phosphate reduced  (endoplasmic_Reticulum)
   Genes: LmjF26.1670 or LmjF26.1680 or LmjF26.1690 or LmjF26.1700

5. N-Acylsphingosine amidohydrolase (ceramidase), EC 3.5.1.23
   Ceramide + H2O => Fatty Acid + Sphingosine  (endoplasmic_Reticulum)

6. Acyl-CoA:sphingosine N-acyltransferase, EC 2.3.1.24
   Acyl CoA + Sphingosine => Ceramide + CoA + H  (endoplasmic_Reticulum)
   Genes: LmjF31.1780

7. IPC Synthase
   Ceramide + H + 0.01 phosphatidyl 1D myo inositol L major => 0.01 1 2 Diacylglycerol L major + Inositol phosphorylceramide  (endoplasmic_Reticulum)
   Genes: LmjF35.4990

8. Mannose inositol phosphorylceramide synthase
   GDP D mannose + Inositol phosphorylceramide => GDP + H + mannose inositol phosphorylceramide  (endoplasmic_Reticulum)

9. mannose-(inositol-P)2-ceramide synthase
   H + mannose inositol phosphorylceramide + 0.01 phosphatidyl 1D myo inositol L major => 0.01 1 2 Diacylglycerol L major + mannose inositol P 2 ceramide  (endoplasmic_Reticulum)

10. Sphingosine kinase 2, EC 2.7.1.91
   ATP + Sphingosine => ADP + Sphingosine 1 phosphate  (endoplasmic_Reticulum)
   Genes: LmjF32.2290

11. sphingosine phosphate lyase, EC 4.1.2.27
   H2O + Sphingosine 1 phosphate => Ethanolamine phosphate + H + hexadecanoate n C160  (endoplasmic_Reticulum)
   Genes: LmjF30.2350

12. dihydroceramide desaturase
   Dihydroceramide + FAD => Ceramide + FADH2  (endoplasmic_Reticulum)
   Genes: LmjF26.1670 or LmjF26.1680 or LmjF26.1690 or LmjF26.1700

13. sphingoid base-phosphate phosphatase (sphingosine 1-phosphate), EC 3.1.3.4
   H2O + Sphingosine 1 phosphate => H + Phosphate + Sphingosine  (cytosol)
   Genes: LmjF18.0440 or LmjF19.1350

14. serine C-palmitoyltransferase, EC 2.3.1.50
   H + Palmitoyl CoA n C160CoA + L Serine => 3 Dehydrosphinganine + CO2 + CoA  (endoplasmic_Reticulum)
   Genes: LmjF34.3740 and LmjF35.0320

15. 3-Dehydrosphinganine reductase, EC 1.1.1.102
   3 Dehydrosphinganine + H + Nicotinamide adenine dinucleotide phosphate reduced => NADP+ + Sphinganine  (endoplasmic_Reticulum)
   Genes: LmjF35.0330

16. sphingolipid long chain base kinase (sphinganine), EC 4.1.2.27
   ATP + Sphinganine => ADP + H + Sphinganine 1 phosphate  (cytosol)
   Genes: LmjF19.1350 or LmjF18.0440

17. sphinganine phosphate lyase, EC 4.1.2.27
   Sphinganine 1 phosphate => Ethanolamine phosphate + Hexadecanal  (endoplasmic_Reticulum)
   Genes: LmjF30.2350

Subsystem: *Sphingolipid Metabolism